Acetylcysteine (part 4 of 10)
Rattus norvegicus, Comparative Toxicogenomics Database, MeSH D000111

- Acetylcysteine inhibits the reaction [Cadmium Chloride results in increased expression of JUN mRNA] (PMID 15252869)
- Acetylcysteine inhibits the reaction [Carbon Tetrachloride results in increased expression of JUN mRNA] (PMID 8825185)
- Acetylcysteine inhibits the reaction [Hydrogen Peroxide results in increased expression of JUN protein] (PMID 19038359)
- Acetylcysteine inhibits the reaction [Hydrogen Peroxide results in increased expression of JUN protein modified form] (PMID 19038359)
- Acetylcysteine inhibits the reaction [methylmercuric chloride results in increased expression of and results in increased phosphorylation of JUN protein] (PMID 36813253)
- Acetylcysteine inhibits the reaction [Nitrofurazone results in increased expression of JUN mRNA] (PMID 15945272)
- [indole-3-carbinol co-treated with Diethylnitrosamine co-treated with Acetylcysteine] results in decreased expression of KA11 mRNA (PMID 22129741)
- [indole-3-carbinol co-treated with Diethylnitrosamine co-treated with Acetylcysteine] results in decreased expression of KCNH5 mRNA (PMID 22129741)
- [indole-3-carbinol co-treated with Diethylnitrosamine co-treated with Acetylcysteine] results in decreased expression of KCNQ5 mRNA (PMID 22129741)
- [indole-3-carbinol co-treated with Diethylnitrosamine co-treated with Acetylcysteine] results in decreased expression of KCTD4 mRNA (PMID 22129741)
- Acetylcysteine inhibits the reaction [Hydrogen Peroxide results in increased expression of KEAP1 protein] (PMID 30104959)
- [indole-3-carbinol co-treated with Diethylnitrosamine co-treated with Acetylcysteine] results in decreased expression of KREMEN2 mRNA (PMID 22129741)
- [indole-3-carbinol co-treated with Diethylnitrosamine co-treated with Acetylcysteine] results in decreased expression of KRTAP21-2 mRNA (PMID 22129741)
- [indole-3-carbinol co-treated with Diethylnitrosamine co-treated with Acetylcysteine] results in decreased expression of KRTAP4-13 mRNA (PMID 22129741)
- Acetylcysteine inhibits the reaction [cadmium acetate affects the localization of [LAMP1 protein co-treated with MAP1LC3B protein]] (PMID 28347754)
- Acetylcysteine inhibits the reaction [Lipopolysaccharides results in decreased expression of LAMP2 protein] (PMID 39031462)
- Acetylcysteine inhibits the reaction [1,3-dichloro-2-propanol results in increased secretion of LDHA protein] (PMID 36000575)
- Acetylcysteine inhibits the reaction [nickel sulfate results in increased secretion of LDHA protein] (PMID 39515573)
- [indole-3-carbinol co-treated with Diethylnitrosamine co-treated with Acetylcysteine] results in decreased expression of LGALSL mRNA (PMID 22129741)
- Acetylcysteine inhibits the reaction [Sodium Fluoride results in increased expression of LHB protein] (PMID 30633982)
- [indole-3-carbinol co-treated with Diethylnitrosamine co-treated with Acetylcysteine] results in decreased expression of LHX8 mRNA (PMID 22129741)
- [indole-3-carbinol co-treated with Diethylnitrosamine co-treated with Acetylcysteine] results in decreased expression of LILRB3 mRNA (PMID 22129741)
- Acetylcysteine inhibits the reaction [Allylamine results in increased expression of LINE mRNA] (PMID 15910882)
- Acetylcysteine inhibits the reaction [N-(1,3-dimethylbutyl)-N'-phenyl-p-phenylenediamine quinone results in increased expression of and affects the localization of LMNB1 protein] (PMID 38604309)
- [indole-3-carbinol co-treated with Diethylnitrosamine co-treated with Acetylcysteine] results in decreased expression of LPIN1 mRNA (PMID 22129741)
- Acetylcysteine inhibits the reaction [Cadmium results in increased expression of LRRK2 mRNA] (PMID 34816377)
- Acetylcysteine inhibits the reaction [Lead results in increased expression of LRRK2 mRNA] (PMID 34816377)
- [indole-3-carbinol co-treated with Diethylnitrosamine co-treated with Acetylcysteine] results in decreased expression of LY9 mRNA (PMID 22129741)
- [indole-3-carbinol co-treated with Diethylnitrosamine co-treated with Acetylcysteine] results in decreased expression of LYPLAL1 mRNA (PMID 22129741)
- [indole-3-carbinol co-treated with Diethylnitrosamine co-treated with Acetylcysteine] results in decreased expression of LYZL4 mRNA (PMID 22129741)
- Acetylcysteine inhibits the reaction [[nonylphenol co-treated with octylphenol] results in decreased expression of MAOA protein] (PMID 38642822)
- Acetylcysteine inhibits the reaction [cadmium acetate affects the localization of [RAB7A protein co-treated with MAP1LC3B protein]] (PMID 28347754)
- Acetylcysteine inhibits the reaction [nonylphenol results in increased expression of MAP1LC3B protein] (PMID 27832966)
- Acetylcysteine inhibits the reaction [Cadmium Chloride results in increased phosphorylation of MAP2K1 protein] (PMID 18703135)
- Acetylcysteine inhibits the reaction [Cadmium Chloride results in increased phosphorylation of MAP2K2 protein] (PMID 18703135)
- Acetylcysteine inhibits the reaction [Cadmium Chloride results in increased phosphorylation of MAP2K3 protein] (PMID 18703135)
- Acetylcysteine inhibits the reaction [Cadmium Chloride results in increased phosphorylation of MAP2K4 protein] (PMID 18703135)
- Acetylcysteine inhibits the reaction [[Copper co-treated with pyrrolidine dithiocarbamic acid] results in increased phosphorylation of MAP2K4 protein] (PMID 22085843)
- Acetylcysteine inhibits the reaction [Cadmium Chloride results in increased phosphorylation of MAP2K6 protein] (PMID 18703135)
- Acetylcysteine inhibits the reaction [Cadmium Chloride results in increased phosphorylation of MAP3K5 protein] (PMID 18703135)
- Acetylcysteine affects the reaction [Cadmium results in increased phosphorylation of MAPK1 protein] (PMID 23577223)
- Acetylcysteine inhibits the reaction [Acetaldehyde results in increased phosphorylation of and results in increased activity of MAPK1 protein] (PMID 12065697)
- Acetylcysteine inhibits the reaction [Arsenic Trioxide results in increased phosphorylation of MAPK1 protein] (PMID 21145380)
- Acetylcysteine inhibits the reaction [aureusidin results in increased phosphorylation of MAPK1 protein] (PMID 31790703)
- Acetylcysteine inhibits the reaction [Cadmium Chloride results in increased activity of MAPK1 protein] (PMID 12717738, 15252869, 18629305)
- Acetylcysteine inhibits the reaction [Cadmium Chloride results in increased phosphorylation of and results in increased activity of MAPK1 protein] (PMID 18703135)
- Acetylcysteine inhibits the reaction [Cadmium Chloride results in increased phosphorylation of MAPK1 protein] (PMID 23405080, 23876460, 24401988)
- Acetylcysteine inhibits the reaction [cadmium sulfate results in increased phosphorylation of MAPK1 protein] (PMID 22767315)
- Acetylcysteine inhibits the reaction [chromium hexavalent ion results in increased activity of MAPK1 protein] (PMID 8616849)
- Acetylcysteine inhibits the reaction [[cobaltous chloride results in increased abundance of Reactive Oxygen Species] which results in increased phosphorylation of and results in increased activity of MAPK1 protein] (PMID 21998720)
- Acetylcysteine inhibits the reaction [cobaltous chloride results in increased phosphorylation of and results in increased activity of MAPK1 protein] (PMID 18375950)
- Acetylcysteine inhibits the reaction [cobaltous chloride results in increased phosphorylation of MAPK1 protein] (PMID 22134701)
- Acetylcysteine inhibits the reaction [[Copper co-treated with pyrrolidine dithiocarbamic acid] results in increased phosphorylation of MAPK1 protein] (PMID 22085843)
- Acetylcysteine inhibits the reaction [Ditiocarb results in increased phosphorylation of MAPK1 protein] (PMID 16603213)
- Acetylcysteine inhibits the reaction [Doxorubicin results in increased phosphorylation of MAPK1 protein] (PMID 29087013)
- Acetylcysteine inhibits the reaction [Ethanol results in increased phosphorylation of and results in increased activity of MAPK1 protein] (PMID 12065697)
- Acetylcysteine inhibits the reaction [Hydrogen Peroxide results in increased expression of MAPK1 protein] (PMID 15228596)
- Acetylcysteine inhibits the reaction [Hydrogen Peroxide results in increased phosphorylation of MAPK1 protein] (PMID 19038359)
- Acetylcysteine inhibits the reaction [Indican results in increased phosphorylation of MAPK1 protein] (PMID 38670245)
- Acetylcysteine inhibits the reaction [methylmercuric chloride results in decreased expression of and results in increased phosphorylation of MAPK1 protein] (PMID 36813253)
- Acetylcysteine inhibits the reaction [NGF protein results in increased phosphorylation of MAPK1 protein] (PMID 16603213)
- Acetylcysteine inhibits the reaction [Nickel analog promotes the reaction [PDGFB protein results in increased phosphorylation of MAPK1 protein]] (PMID 22700867)
- Acetylcysteine inhibits the reaction [Particulate Matter results in increased phosphorylation of MAPK1 protein] (PMID 17645304)
- Acetylcysteine inhibits the reaction [pyrrolidine dithiocarbamic acid results in decreased activity of MAPK1 protein] (PMID 10658192)
- Acetylcysteine inhibits the reaction [raiser results in increased phosphorylation of MAPK1 protein] (PMID 29248592)
- Acetylcysteine inhibits the reaction [TNF protein results in increased phosphorylation of MAPK1 protein] (PMID 23774252)
- Acetylcysteine inhibits the reaction [Vehicle Emissions results in increased phosphorylation of MAPK1 protein] (PMID 17645304)
- U 0126 inhibits the reaction [Acetylcysteine results in increased phosphorylation of MAPK1 protein] (PMID 16983658)
- Acetylcysteine inhibits the reaction [[nonylphenol co-treated with octylphenol] results in increased phosphorylation of MAPK11 protein] (PMID 38642822)
- Acetylcysteine inhibits the reaction [[nonylphenol co-treated with octylphenol] results in increased phosphorylation of MAPK12 protein] (PMID 38642822)
- Acetylcysteine inhibits the reaction [[nonylphenol co-treated with octylphenol] results in increased phosphorylation of MAPK13 protein] (PMID 38642822)
- Acetylcysteine inhibits the reaction [Cadmium Chloride results in increased phosphorylation of MAPK14 protein] (PMID 18703135)
- Acetylcysteine inhibits the reaction [[nonylphenol co-treated with octylphenol] results in increased phosphorylation of MAPK14 protein] (PMID 38642822)
- Acetylcysteine affects the reaction [Cadmium results in increased phosphorylation of MAPK3 protein] (PMID 23577223)
- Acetylcysteine inhibits the reaction [Acetaldehyde results in increased phosphorylation of and results in increased activity of MAPK3 protein] (PMID 12065697)
- Acetylcysteine inhibits the reaction [Arsenic Trioxide results in increased phosphorylation of MAPK3 protein] (PMID 21145380)
- Acetylcysteine inhibits the reaction [aureusidin results in increased phosphorylation of MAPK3 protein] (PMID 31790703)
- Acetylcysteine inhibits the reaction [Cadmium Chloride results in increased activity of MAPK3 protein] (PMID 12717738, 15252869, 18629305)
- Acetylcysteine inhibits the reaction [Cadmium Chloride results in increased phosphorylation of and results in increased activity of MAPK3 protein] (PMID 18703135)
- Acetylcysteine inhibits the reaction [Cadmium Chloride results in increased phosphorylation of MAPK3 protein] (PMID 23405080, 23876460, 24401988)
- Acetylcysteine inhibits the reaction [cadmium sulfate results in increased phosphorylation of MAPK3 protein] (PMID 22767315)
- Acetylcysteine inhibits the reaction [chromium hexavalent ion results in increased activity of MAPK3 protein] (PMID 8616849)
- Acetylcysteine inhibits the reaction [[cobaltous chloride results in increased abundance of Reactive Oxygen Species] which results in increased phosphorylation of and results in increased activity of MAPK3 protein] (PMID 21998720)
- Acetylcysteine inhibits the reaction [cobaltous chloride results in increased phosphorylation of and results in increased activity of MAPK3 protein] (PMID 18375950)
- Acetylcysteine inhibits the reaction [cobaltous chloride results in increased phosphorylation of MAPK3 protein] (PMID 22134701)
- Acetylcysteine inhibits the reaction [[Copper co-treated with pyrrolidine dithiocarbamic acid] results in increased phosphorylation of MAPK3 protein] (PMID 22085843)
- Acetylcysteine inhibits the reaction [Ditiocarb results in increased phosphorylation of MAPK3 protein] (PMID 16603213)
- Acetylcysteine inhibits the reaction [Doxorubicin results in increased phosphorylation of MAPK3 protein] (PMID 29087013)
- Acetylcysteine inhibits the reaction [Ethanol results in increased phosphorylation of and results in increased activity of MAPK3 protein] (PMID 12065697)
- Acetylcysteine inhibits the reaction [Hydrogen Peroxide results in increased expression of MAPK3 protein] (PMID 15228596)
- Acetylcysteine inhibits the reaction [Hydrogen Peroxide results in increased expression of MAPK3 protein modified form] (PMID 19038359)
- Acetylcysteine inhibits the reaction [methylmercuric chloride results in decreased expression of and results in increased phosphorylation of MAPK3 protein] (PMID 36813253)
- Acetylcysteine inhibits the reaction [NGF protein results in increased phosphorylation of MAPK3 protein] (PMID 16603213)
- Acetylcysteine inhibits the reaction [Nickel analog promotes the reaction [PDGFB protein results in increased phosphorylation of MAPK3 protein]] (PMID 22700867)
- Acetylcysteine inhibits the reaction [Particulate Matter results in increased phosphorylation of MAPK3 protein] (PMID 17645304)
- Acetylcysteine inhibits the reaction [raiser results in increased phosphorylation of MAPK3 protein] (PMID 29248592)
- Acetylcysteine inhibits the reaction [TNF protein results in increased phosphorylation of MAPK3 protein] (PMID 23774252)
- Acetylcysteine inhibits the reaction [Vehicle Emissions results in increased phosphorylation of MAPK3 protein] (PMID 17645304)
- U 0126 inhibits the reaction [Acetylcysteine results in increased phosphorylation of MAPK3 protein] (PMID 16983658)
- Acetylcysteine inhibits the reaction [Arsenic Trioxide results in increased phosphorylation of MAPK8 protein] (PMID 21145380)
- Acetylcysteine inhibits the reaction [aureusidin results in increased phosphorylation of MAPK8 protein] (PMID 31790703)
- Acetylcysteine inhibits the reaction [beta-hexachlorocyclohexane results in increased phosphorylation of MAPK8 protein] (PMID 19760616)
- Acetylcysteine inhibits the reaction [cadmium sulfate results in increased phosphorylation of MAPK8 protein] (PMID 22767315)
- Acetylcysteine inhibits the reaction [[Copper co-treated with pyrrolidine dithiocarbamic acid] results in increased phosphorylation of MAPK8 protein] (PMID 22085843)
- Acetylcysteine inhibits the reaction [cypermethrin results in increased phosphorylation of MAPK8 protein] (PMID 35512476)
- Acetylcysteine inhibits the reaction [methylmercuric chloride results in increased phosphorylation of MAPK8 protein] (PMID 36813253)
- Acetylcysteine inhibits the reaction [Norepinephrine results in increased phosphorylation of MAPK8 protein] (PMID 17041759)
- Acetylcysteine inhibits the reaction [Palmitic Acid results in increased expression of MAPK8 mRNA] (PMID 30259999)
- Acetylcysteine inhibits the reaction [Sodium Fluoride results in increased expression of MAPK8 mRNA] (PMID 30633982)
- Acetylcysteine inhibits the reaction [Arsenic Trioxide results in increased phosphorylation of MAPK9 protein] (PMID 21145380)
- Acetylcysteine inhibits the reaction [beta-hexachlorocyclohexane results in increased phosphorylation of MAPK9 protein] (PMID 19760616)
- Acetylcysteine inhibits the reaction [cadmium sulfate results in increased phosphorylation of MAPK9 protein] (PMID 22767315)
- Acetylcysteine inhibits the reaction [[Copper co-treated with pyrrolidine dithiocarbamic acid] results in increased phosphorylation of MAPK9 protein] (PMID 22085843)
- Acetylcysteine inhibits the reaction [[indole-3-carbinol co-treated with Diethylnitrosamine] results in increased expression of MAPKAPK3 mRNA] (PMID 22129741)
- Acetylcysteine inhibits the reaction [cyanoginosin LR results in increased phosphorylation of MAPT protein] (PMID 24142891)
- Acetylcysteine inhibits the reaction [[indole-3-carbinol co-treated with Diethylnitrosamine] results in increased expression of ME1 mRNA] (PMID 22129741)
- [indole-3-carbinol co-treated with Diethylnitrosamine co-treated with Acetylcysteine] results in decreased expression of ME1 mRNA (PMID 22129741)
- Acetylcysteine inhibits the reaction [Doxorubicin results in decreased expression of MFN1 protein] (PMID 37499777)
- Acetylcysteine inhibits the reaction [Doxorubicin results in decreased expression of MFN2 protein] (PMID 37499777)
- Acetylcysteine inhibits the reaction [Doxorubicin results in decreased expression of MIR143 mRNA] (PMID 37597758)
- Acetylcysteine inhibits the reaction [[Lithium Carbonate results in increased abundance of Lithium] which results in increased expression of MIR21 mRNA] (PMID 31928237)
- Acetylcysteine inhibits the reaction [[Lithium Carbonate results in increased abundance of Lithium] which results in increased expression of MIR29B1 mRNA] (PMID 31928237)
- Acetylcysteine inhibits the reaction [Hydrogen Peroxide results in decreased expression of MIR761 mRNA] (PMID 23867156)
- [indole-3-carbinol co-treated with Diethylnitrosamine co-treated with Acetylcysteine] results in decreased expression of MLC1 mRNA (PMID 22129741)
- Acetylcysteine inhibits the reaction [1,3-dichloro-2-propanol results in increased expression of MLKL protein] (PMID 36000575)
- Acetylcysteine inhibits the reaction [Cadmium Chloride results in increased expression of MMP2 mRNA] (PMID 36493885)
- Acetylcysteine inhibits the reaction [Doxorubicin results in increased expression of MMP2 mRNA] (PMID 16213474)
- Acetylcysteine inhibits the reaction [Doxorubicin results in increased expression of MMP9 mRNA] (PMID 16213474)
- Acetylcysteine inhibits the reaction [Ethanol results in increased secretion of and results in increased activity of MMP9 protein] (PMID 17603938)
- Acetylcysteine inhibits the reaction [RELA protein binds to MMP9 promoter] (PMID 23774252)
- Acetylcysteine inhibits the reaction [TNF protein results in increased expression of and results in increased secretion of MMP9 protein] (PMID 23774252)
- Acetylcysteine inhibits the reaction [TNF protein results in increased expression of MMP9 mRNA] (PMID 23774252)
- [Ethanol co-treated with Dietary Fats co-treated with Acetylcysteine] results in increased expression of MMP9 mRNA (PMID 21051528)
- [indole-3-carbinol co-treated with Diethylnitrosamine co-treated with Acetylcysteine] results in decreased expression of MOV10L1 mRNA (PMID 22129741)
- Acetylcysteine inhibits the reaction [Ethanol results in increased activity of MPO protein] (PMID 17603938)
- Acetylcysteine inhibits the reaction [Gentamicins results in increased activity of MPO protein] (PMID 11470263)
- Acetylcysteine inhibits the reaction [Malathion results in increased activity of MPO protein] (PMID 24810974)
- Acetylcysteine inhibits the reaction [Methotrexate results in increased expression of MPO protein] (PMID 20885979)
- Acetylcysteine inhibits the reaction [Nicotine results in increased activity of MPO protein] (PMID 17216608)
- Acetylcysteine inhibits the reaction [Paraquat promotes the reaction [Zinc Sulfate results in increased activity of MPO protein]] (PMID 25724285)
- Acetylcysteine inhibits the reaction [Paraquat results in increased activity of MPO protein] (PMID 25724285)
- Acetylcysteine inhibits the reaction [Smoke results in increased activity of MPO protein] (PMID 22664789)
- Acetylcysteine inhibits the reaction [Zinc Sulfate promotes the reaction [Paraquat results in increased activity of MPO protein]] (PMID 25724285)
- Acetylcysteine inhibits the reaction [Zinc Sulfate results in increased activity of MPO protein] (PMID 25724285)
- Acetylcysteine promotes the reaction [EUK-134 inhibits the reaction [Paraquat promotes the reaction [Zinc Sulfate results in increased activity of MPO protein]]] (PMID 25724285)
- Acetylcysteine promotes the reaction [EUK-134 inhibits the reaction [Paraquat results in increased activity of MPO protein]] (PMID 25724285)
- Acetylcysteine promotes the reaction [EUK-134 inhibits the reaction [Zinc Sulfate promotes the reaction [Paraquat results in increased activity of MPO protein]]] (PMID 25724285)
- Acetylcysteine promotes the reaction [EUK-134 inhibits the reaction [Zinc Sulfate results in increased activity of MPO protein]] (PMID 25724285)
- EUK-134 promotes the reaction [Acetylcysteine inhibits the reaction [Paraquat promotes the reaction [Zinc Sulfate results in increased activity of MPO protein]]] (PMID 25724285)
- EUK-134 promotes the reaction [Acetylcysteine inhibits the reaction [Paraquat results in increased activity of MPO protein]] (PMID 25724285)
- EUK-134 promotes the reaction [Acetylcysteine inhibits the reaction [Zinc Sulfate promotes the reaction [Paraquat results in increased activity of MPO protein]]] (PMID 25724285)
- EUK-134 promotes the reaction [Acetylcysteine inhibits the reaction [Zinc Sulfate results in increased activity of MPO protein]] (PMID 25724285)
- [indole-3-carbinol co-treated with Diethylnitrosamine co-treated with Acetylcysteine] results in decreased expression of MRAP mRNA (PMID 22129741)
- [indole-3-carbinol co-treated with Diethylnitrosamine co-treated with Acetylcysteine] results in decreased expression of MS4A8A mRNA (PMID 22129741)
- [indole-3-carbinol co-treated with Diethylnitrosamine co-treated with Acetylcysteine] results in decreased expression of MSGN1 mRNA (PMID 22129741)
- Acetylcysteine inhibits the reaction [sodium arsenite results in increased expression of MT1 mRNA] (PMID 27151894)
- Acetylcysteine inhibits the reaction [Cadmium Chloride results in increased expression of MT1A mRNA] (PMID 9152014)
- Acetylcysteine inhibits the reaction [Paraquat promotes the reaction [Zinc Sulfate results in increased expression of MT1A mRNA]] (PMID 25724285)
- Acetylcysteine inhibits the reaction [Paraquat promotes the reaction [Zinc Sulfate results in increased expression of MT1A protein]] (PMID 25724285)
- Acetylcysteine inhibits the reaction [Paraquat results in increased expression of MT1A mRNA] (PMID 25724285)
- Acetylcysteine inhibits the reaction [Paraquat results in increased expression of MT1A protein] (PMID 25724285)
- Acetylcysteine inhibits the reaction [Zinc Sulfate promotes the reaction [Paraquat results in increased expression of MT1A mRNA]] (PMID 25724285)
- Acetylcysteine inhibits the reaction [Zinc Sulfate promotes the reaction [Paraquat results in increased expression of MT1A protein]] (PMID 25724285)
- Acetylcysteine inhibits the reaction [Zinc Sulfate results in increased expression of MT1A mRNA] (PMID 25724285)
- Acetylcysteine inhibits the reaction [Zinc Sulfate results in increased expression of MT1A protein] (PMID 25724285)
- Acetylcysteine promotes the reaction [EUK-134 inhibits the reaction [Paraquat promotes the reaction [Zinc Sulfate results in increased expression of MT1A mRNA]]] (PMID 25724285)
- Acetylcysteine promotes the reaction [EUK-134 inhibits the reaction [Paraquat promotes the reaction [Zinc Sulfate results in increased expression of MT1A protein]]] (PMID 25724285)
- Acetylcysteine promotes the reaction [EUK-134 inhibits the reaction [Paraquat results in increased expression of MT1A mRNA]] (PMID 25724285)
- Acetylcysteine promotes the reaction [EUK-134 inhibits the reaction [Paraquat results in increased expression of MT1A protein]] (PMID 25724285)
- Acetylcysteine promotes the reaction [EUK-134 inhibits the reaction [Zinc Sulfate promotes the reaction [Paraquat results in increased expression of MT1A mRNA]]] (PMID 25724285)
- Acetylcysteine promotes the reaction [EUK-134 inhibits the reaction [Zinc Sulfate promotes the reaction [Paraquat results in increased expression of MT1A protein]]] (PMID 25724285)
- Acetylcysteine promotes the reaction [EUK-134 inhibits the reaction [Zinc Sulfate results in increased expression of MT1A mRNA]] (PMID 25724285)
- Acetylcysteine promotes the reaction [EUK-134 inhibits the reaction [Zinc Sulfate results in increased expression of MT1A protein]] (PMID 25724285)
- EUK-134 promotes the reaction [Acetylcysteine inhibits the reaction [Paraquat promotes the reaction [Zinc Sulfate results in increased expression of MT1A mRNA]]] (PMID 25724285)
- EUK-134 promotes the reaction [Acetylcysteine inhibits the reaction [Paraquat promotes the reaction [Zinc Sulfate results in increased expression of MT1A protein]]] (PMID 25724285)
- EUK-134 promotes the reaction [Acetylcysteine inhibits the reaction [Paraquat results in increased expression of MT1A mRNA]] (PMID 25724285)
- EUK-134 promotes the reaction [Acetylcysteine inhibits the reaction [Paraquat results in increased expression of MT1A protein]] (PMID 25724285)
- EUK-134 promotes the reaction [Acetylcysteine inhibits the reaction [Zinc Sulfate promotes the reaction [Paraquat results in increased expression of MT1A mRNA]]] (PMID 25724285)
- EUK-134 promotes the reaction [Acetylcysteine inhibits the reaction [Zinc Sulfate promotes the reaction [Paraquat results in increased expression of MT1A protein]]] (PMID 25724285)
- EUK-134 promotes the reaction [Acetylcysteine inhibits the reaction [Zinc Sulfate results in increased expression of MT1A mRNA]] (PMID 25724285)
- EUK-134 promotes the reaction [Acetylcysteine inhibits the reaction [Zinc Sulfate results in increased expression of MT1A protein]] (PMID 25724285)
- Acetylcysteine inhibits the reaction [[[Cadmium Chloride results in increased abundance of Cadmium] which co-treated with hydroquinone] results in increased expression of MT2A mRNA] (PMID 33188856)
- Acetylcysteine inhibits the reaction [[Cadmium Chloride results in increased abundance of Cadmium] which results in increased expression of MT2A mRNA] (PMID 33188856)
- Acetylcysteine inhibits the reaction [hydroquinone results in increased expression of MT2A mRNA] (PMID 33188856)
- Acetylcysteine inhibits the reaction [Paraquat promotes the reaction [Zinc Sulfate results in increased expression of MT2A mRNA]] (PMID 25724285)
- Acetylcysteine inhibits the reaction [Paraquat promotes the reaction [Zinc Sulfate results in increased expression of MT2A protein]] (PMID 25724285)
- Acetylcysteine inhibits the reaction [Paraquat results in increased expression of MT2A mRNA] (PMID 25724285)
- Acetylcysteine inhibits the reaction [Paraquat results in increased expression of MT2A protein] (PMID 25724285)
- Acetylcysteine inhibits the reaction [Zinc Sulfate promotes the reaction [Paraquat results in increased expression of MT2A mRNA]] (PMID 25724285)
- Acetylcysteine inhibits the reaction [Zinc Sulfate promotes the reaction [Paraquat results in increased expression of MT2A protein]] (PMID 25724285)
- Acetylcysteine inhibits the reaction [Zinc Sulfate results in increased expression of MT2A mRNA] (PMID 25724285)
- Acetylcysteine inhibits the reaction [Zinc Sulfate results in increased expression of MT2A protein] (PMID 25724285)
- Acetylcysteine promotes the reaction [EUK-134 inhibits the reaction [Paraquat promotes the reaction [Zinc Sulfate results in increased expression of MT2A mRNA]]] (PMID 25724285)
- Acetylcysteine promotes the reaction [EUK-134 inhibits the reaction [Paraquat promotes the reaction [Zinc Sulfate results in increased expression of MT2A protein]]] (PMID 25724285)
- Acetylcysteine promotes the reaction [EUK-134 inhibits the reaction [Paraquat results in increased expression of MT2A mRNA]] (PMID 25724285)
- Acetylcysteine promotes the reaction [EUK-134 inhibits the reaction [Paraquat results in increased expression of MT2A protein]] (PMID 25724285)
- Acetylcysteine promotes the reaction [EUK-134 inhibits the reaction [Zinc Sulfate promotes the reaction [Paraquat results in increased expression of MT2A mRNA]]] (PMID 25724285)
- Acetylcysteine promotes the reaction [EUK-134 inhibits the reaction [Zinc Sulfate promotes the reaction [Paraquat results in increased expression of MT2A protein]]] (PMID 25724285)
- Acetylcysteine promotes the reaction [EUK-134 inhibits the reaction [Zinc Sulfate results in increased expression of MT2A mRNA]] (PMID 25724285)
- Acetylcysteine promotes the reaction [EUK-134 inhibits the reaction [Zinc Sulfate results in increased expression of MT2A protein]] (PMID 25724285)
- EUK-134 promotes the reaction [Acetylcysteine inhibits the reaction [Paraquat promotes the reaction [Zinc Sulfate results in increased expression of MT2A mRNA]]] (PMID 25724285)
- EUK-134 promotes the reaction [Acetylcysteine inhibits the reaction [Paraquat promotes the reaction [Zinc Sulfate results in increased expression of MT2A protein]]] (PMID 25724285)
- EUK-134 promotes the reaction [Acetylcysteine inhibits the reaction [Paraquat results in increased expression of MT2A mRNA]] (PMID 25724285)
- EUK-134 promotes the reaction [Acetylcysteine inhibits the reaction [Paraquat results in increased expression of MT2A protein]] (PMID 25724285)
- EUK-134 promotes the reaction [Acetylcysteine inhibits the reaction [Zinc Sulfate promotes the reaction [Paraquat results in increased expression of MT2A mRNA]]] (PMID 25724285)
- EUK-134 promotes the reaction [Acetylcysteine inhibits the reaction [Zinc Sulfate promotes the reaction [Paraquat results in increased expression of MT2A protein]]] (PMID 25724285)
